A compound

[Properties]
- Formula: C43H78NO10P
- Exact mass: 799.5363
- Mol weight: 800.05

[Pathways]
- Ferroptosis (map04216)

[Networks]
- Ferroptosis (nt06525)

[Classification]
- Lipids > GP  Glycerophospholipids > GP20 Oxidized glycerophospholipids > GP2002 Oxidized glycerophosphoethanolamines

Name of this compound: 1-Octadecanoyl-2-(15S-hydroperoxy-5Z,8Z,11Z,13E-eicosatetraenoyl)-sn-glycero-3-phosphoethanolamine
KEGG compound C21483
Also called: 18:0/15-HpETE-PE

[Cross-references]
- PubChem: 329970435
